Pyridoxine 5'-phosphate biosynthesis in Synechococcus elongatus (strain ATCC 33912 / PCC 7942 / FACHB-805) (Anacystis nidulans R2)

Class: Cofactor biosynthesis

Sub-pathway: pyridoxine 5'-phosphate from D-erythrose 4-phosphate
Step 5 of 5: Pyridoxine 5'-phosphate synthase, gene pdxJ (Synpcc7942_1194), UniProt Q8KPR0, EC 2.6.99.2
  3-amino-2-oxopropyl phosphate + 1-deoxy-D-xylulose 5-phosphate = pyridoxine 5'-phosphate + phosphate + 2 H2O + H(+) [RHEA:15265]
  Location: Cytoplasm
  Evidence for the pathway: by sequence model
